MNXR195988: R06853

Reaction: Hydroxybenzoquinone (MNXM1364739) = benzene-1,2,4-triol (MNXM722)
Not balanced or not checked.
Compounds:
- Hydroxybenzoquinone (MNXM1364739; seedM:cpd04378), C6H3O3, charge -1, SMILES O=C1C=CC(=O)C(=O)[CH-]1
- benzene-1,2,4-triol (MNXM722; chebi:16971), C6H6O3, charge 0, SMILES OC1=CC=C(O)C(O)=C1
EC numbers: 1.1.-.-

The same reaction in each source database:
- ModelSEED rxn04668 (R06853): Hydroxyquinol = 3 H+ + Hydroxybenzoquinone
